# MIB complex, mitochondrial

Organism: Homo sapiens
Source: CORUM
Cell line: human osteosarcoma 143B cells; human skin fibroblasts
Purification: blue native page
Reference: PMID 26477565

Mitochondrial inner membrane folds into cristae, which significantly increase its surface and are important for mitochondrial function. The stability of cristae depends on the mitochondrial contact site (MICOS) complex. In human mitochondria, the inner membrane MICOS complex interacts with the outer membrane sorting and assembly machinery (SAM) complex, to form the mitochondrial intermembrane space bridging complex (MIB). The most important subunits of the MIB complex in human mitochondria are Mic60/Mitofilin, Mic19/CHCHD3 and an outer membrane component Sam50 (PMID: 25781180). SAM50 is a critical stabilizing protein of the MIB complex responsible for protein transport, assembly of respiratory chain complexes and regulation of cristae integrity (PMID:34385433). MTX3 (metaxin 3) was also found to be a component of the MIB complex (PMID:26477565).

Subunits (12):
- SAMM50 (SAMM50 sorting and assembly machinery component): Sorting and assembly machinery component 50 homolog
- MTX1 (metaxin 1): Metaxin-1
- APOOL (apolipoprotein O like): MICOS complex subunit MIC27
- IMMT (inner membrane mitochondrial protein): MICOS complex subunit MIC60
- MICOS13 (mitochondrial contact site and cristae organizing system subunit 13): MICOS complex subunit MIC13
- MTX3 (metaxin 3): Metaxin-3
- APOO (apolipoprotein O): MICOS complex subunit MIC26
- MTX2 (metaxin 2): Metaxin-2
- CHCHD6 (coiled-coil-helix-coiled-coil-helix domain containing 6): MICOS complex subunit MIC25
- DNAJC11 (DnaJ heat shock protein family (Hsp40) member C11): DnaJ homolog subfamily C member 11
- CHCHD3 (coiled-coil-helix-coiled-coil-helix domain containing 3): MICOS complex subunit MIC19
- MICOS10 (mitochondrial contact site and cristae organizing system subunit 10): MICOS complex subunit MIC10

Synonyms: Mitochondrial intermembrane space bridging complex; MICOS-SAM complex, mitochondrial
Functions: SAM complex; mitochondrion; mitochondrial outer membrane; mitochondrial inner membrane; protein targeting to mitochondrion; mitochondrial transport; cristae formation; mitochondrial crista junction; MICOS complex
